# CX3CR1
Organism: Homo sapiens
Identifier: P49238
Protein name: CX3C chemokine receptor 1

Regulation collected from pathway and interaction resources:
CX3CL1 (Fractalkine) activates CX3CR1 [CellCall, CellChatDB, CellPhoneDB, CellTalkDB, DIP, DLRP, Fantom5, Guide2Pharma, HINT, HPMR, HPRD, ICELLNET, InnateDB, KEGG, KEGG-MEDICUS, Kirouac2010, Lit-BM-17, Ramilowski2015, SIGNOR, SPIKE, STRING, Wang, connectomeDB2020, iTALK, scConnect; PMID 11432858, 14607932, 28389721, 9390561, 9931005, 10488147, 23125415, 22633458, 10699158, 16189514]
CX3CL1 acts on CX3CR1 [EMBRACE, Ramilowski2015; PMID 11432858, 14607932, 9390561, 9931005]
CCL26 (C-C motif chemokine 26) activates CX3CR1 [CellCall, Cellinker, ICELLNET, InnateDB, Wang, iTALK; PMID 29637711, 20974991, 22633458]
Signalling regulators without a cited paper, each activates CX3CR1: CCL1, CCL11, CCL13, CCL14, CCL15, CCL16, CCL17, CCL18, CCL19, CCL2, CCL20, CCL21, CCL22, CCL23, CCL24, CCL25, CCL27, CCL28, CCL3, CCL3L1, CCL4, CCL4L1, CCL5, CCL7, CCL8, CXCL1, CXCL10, CXCL11, CXCL12, CXCL13, CXCL14, CXCL16, CXCL2, CXCL3, CXCL5, CXCL6, CXCL8, CXCL9, GRK1, GRK2, GRK3, GRK4, GRK5, GRK6, GRK7, PF4, PF4V1, PPBP, XCL1, XCL2 [Wang]
AR (Androgen receptor) regulates transcription of CX3CR1 [HTRIdb; PMID 20610535]
E2F4 (Transcription factor E2F4) regulates transcription of CX3CR1 [HTRIdb; PMID 17531812]
NFATC1 (Nuclear factor of activated T-cells, cytoplasmic 1) induces transcription of CX3CR1 [ExTRI, PAZAR; PMID 15347678]
NFATC2 (Nuclear factor of activated T-cells, cytoplasmic 2) induces transcription of CX3CR1 [ExTRI, TFactS; PMID 15347678]

Intercellular roles and location: cell surface, extracellular, intracellular, plasma membrane, plasma membrane transmembrane, receptor, transmembrane